Reaction: Peptides-holder (MNXM1091371) + N-Terminal amino acid (MNXM729030) = a fibrin (MNXM11580) + H2O (WATER)
Mass and charge balanced.
Compounds:
- Peptides-holder (MNXM1091371; seedM:cpd36163), C2H3NO2*2, charge 0, SMILES [*][NH2+][C@@H]([*])C(=O)[O-]
- N-Terminal amino acid (MNXM729030; keggC:C01076), C2H3NO*2, charge 0, SMILES [*]C(=O)[C@H]([*])N
- a fibrin (MNXM11580; metacycM:Fibrin), C4H4N2O2*4, charge 0, SMILES [*]N[C@@H]([*])C(=O)N[C@@H]([*])C([*])=O
- H2O (WATER; mnx:WATER), H2O, charge 0, SMILES [H]O[H]

The same reaction in each source database:
- ModelSEED: H2O + Fibrin = N-Terminal amino acid + Peptides-holder

Names: chymotrypsin; chymotrypsin C; metridin; plasmin
EC numbers: 3.4.21.1 (chymotrypsin); 3.4.21.2 (chymotrypsin C); 3.4.21.3 (metridin); 3.4.21.7 (plasmin)
Source identifiers: ModelSEED rxn43000
MetaNetX MNXR184906
